Protein: RAD18
Species: Saccharomyces cerevisiae S288C
Database: Gene Ontology annotations (SGD)
Regulator gene: S000000662, E3 ubiquitin-protein ligase RAD18

Targets (1):
- POL30 (P15873), proliferating cell nuclear antigen: target of ubiquitin protein ligase activity, mutant phenotype, PMID 12226657
